Protein: IFNAR2 (interferon alpha and beta receptor subunit 2)
Organism: Homo sapiens
Source: PhosphoSitePlus regulatory sites
Protein type: Membrane protein, integral; Receptor, cytokine
UniProt: P48551

Modified sites with a known effect (7):
- Y269 phosphorylation: VTLKWIGyICLRNSL | function: molecular association, regulation | process: transcription, induced; signaling pathway regulation | protein binding: STAT2 (disrupted) | note: induces STAT phosphorylation and signaling | PMID 34813358
- Y306 phosphorylation: MDMVEVIyINRKKKV | function: molecular association, regulation | process: transcription, induced; signaling pathway regulation | protein binding: STAT2 (disrupted) | note: induces STAT phosphorylation and signaling | PMID 34813358
- Y316 phosphorylation: RKKKVWDyNYDDESD | function: molecular association, regulation | process: transcription, induced; signaling pathway regulation | protein binding: STAT2 (disrupted) | note: induces STAT phosphorylation and signaling | PMID 34813358
- Y318 phosphorylation: KKVWDYNyDDESDSD | function: molecular association, regulation | process: transcription, induced; signaling pathway regulation | protein binding: STAT2 (disrupted) | note: induces STAT phosphorylation and signaling | PMID 34813358
- Y337 phosphorylation: PRTSGGGyTMHGLTV | function: activity, induced; molecular association, regulation; phosphorylation | process: transcription, induced; signaling pathway regulation; transcription, altered | protein binding: STAT2 (disrupted) | note: STAT phosphorylation and activation; lack of STAT1, 2, 3 phosphorylation in IFNAR2 Y337/512F mutant; induces STAT phosphorylation and signaling; IFN induced STAT activation and induced transcription | PMID 11682488; 12105218; 20038197; 34813358
- Y411 phosphorylation: DPFPEEDySSTEGSG | function: molecular association, regulation | process: transcription, induced; signaling pathway regulation | protein binding: STAT2 (disrupted) | note: induces STAT phosphorylation and signaling | PMID 34813358
- Y512 phosphorylation: DVDLGDGyIMR____ | function: activity, induced; molecular association, regulation; phosphorylation | process: transcription, induced; signaling pathway regulation; transcription, altered | protein binding: STAT2 (disrupted) | note: STAT phosphorylation and activation; lack of STAT1, 2, 3 phosphorylation in IFNAR2 Y337/512F mutant; induces STAT phosphorylation and signaling; IFN induced STAT activation and induced transcription | PMID 11682488; 12105218; 20038197; 34813358
